Protein: BIK (BCL2 interacting killer)
Organism: Homo sapiens
Source: PhosphoSitePlus regulatory sites
Protein type: Apoptosis; Membrane protein, integral; Mitochondrial
UniProt: Q13323

Modified sites with a known effect (5):
- T33 phosphorylation: TMEVLGMtDSEEDLD | domain bcl-2I13 | function: molecular association, regulation | process: apoptosis, induced | protein binding: Bcl-2 (induced); Bcl-xL (induced) | PMID 11084041; 14633680
- S35 phosphorylation: EVLGMTDsEEDLDPM | domain bcl-2I13 | function: molecular association, regulation | process: apoptosis, induced | protein binding: Bcl-2 (induced); Bcl-xL (induced) | PMID 11084041; 14633680
- K115 ubiquitylation: MDGFTTLkENIMRFW | domain bcl-2I13 | function: protein degradation; ubiquitination | process: apoptosis, inhibited | note: IRE1alpha?XBP1 axis prevents premature apoptosis allows time for cell adaptation to ER stress | PMID 31387940
- S124 phosphorylation: NIMRFWRsPNPGSWV | domain bcl-2I13 | function: protein degradation; ubiquitination | process: carcinogenesis, induced; apoptosis, inhibited | note: BIK phosphodeficient mutant enhanced anti-tumor effects of 5-FU | PMID 24637719
- K160 ubiquitylation: GGLHLLLk_______ | function: protein degradation; ubiquitination | process: apoptosis, inhibited | note: IRE1alpha?XBP1 axis prevents premature apoptosis allows time for cell adaptation to ER stress | PMID 31387940
